SID blood group Sd(a) antigen biosynthesis
KEGG network element N01675, Homo sapiens
Type: Reference

## Definition
snLc4Cer -- B4GALNT2*SID1 -> Sda

## Steps
Step 1: snLc4Cer (Sialyl-3-paragloboside) is converted or moved to Sda (IV4GalNAcb-SPG ganglioside) by B4GALNT2*SID1 (B4GALNT2*).

## Variants
* 124872v1 (B4GALNT2)  B4GALNT2 SID1/Sd(a+) allele

## Metabolites
* Sialyl-3-paragloboside (G00062)
* IV4GalNAcb-SPG ganglioside (Sda) (G00883)

## Genes
* B4GALNT2; beta-1,4-N-acetyl-galactosaminyltransferase 2 (GeneID 124872)

## Network maps
* Blood group carbohydrate antigen biosynthesis (nt06035)

## Pathways
* Glycosphingolipid biosynthesis - lacto and neolacto series (hsa00601)

## References
* Duca M et al. The story of the Sd(a) antigen and of its cognate enzyme B4GALNT2: What is new? Glycoconj J 40:123-133 (2023) doi:10.1007/s10719-022-10089-1
